UMP biosynthesis via de novo pathway in Nitrosomonas eutropha (strain DSM 101675 / C91 / Nm57)

Class: Pyrimidine metabolism

Sub-pathway: (S)-dihydroorotate from bicarbonate
Step 2 of 3: Aspartate carbamoyltransferase catalytic subunit, gene pyrB (Neut_0451), UniProt Q0AIU3, EC 2.1.3.2
  carbamoyl phosphate + L-aspartate = N-carbamoyl-L-aspartate + phosphate + H(+) [RHEA:20013]
  Function: Catalyzes the condensation of carbamoyl phosphate and aspartate to form carbamoyl aspartate and inorganic phosphate, the committed step in the de novo pyrimidine nucleotide biosynthesis pathway.
  Evidence for the pathway: by sequence model
Step 3 of 3: Dihydroorotase, gene pyrC (Neut_1659), UniProt Q0AFI1, EC 3.5.2.3
  (S)-dihydroorotate + H2O = N-carbamoyl-L-aspartate + H(+) [RHEA:24296]
  Cofactors: Zn(2+)
  Function: Catalyzes the reversible cyclization of carbamoyl aspartate to dihydroorotate.
  Evidence for the pathway: by sequence model

Sub-pathway: orotate from (S)-dihydroorotate (quinone route)
Step 1 of 1: Dihydroorotate dehydrogenase (quinone), gene pyrD (Neut_0646), UniProt Q0AIB4, EC 1.3.5.2
  (S)-dihydroorotate + a quinone = orotate + a quinol [RHEA:30187]
  Cofactors: FMN
  Location: Cell membrane; Peripheral membrane protein
  Function: Catalyzes the conversion of dihydroorotate to orotate with quinone as electron acceptor.
  Evidence for the pathway: by sequence model

Sub-pathway: UMP from orotate
Step 2 of 2: Orotidine 5'-phosphate decarboxylase, gene pyrF (Neut_0402), UniProt Q0AIZ1, EC 4.1.1.23
  orotidine 5'-phosphate + H(+) = UMP + CO2 [RHEA:11596]
  Function: Catalyzes the decarboxylation of orotidine 5'-monophosphate (OMP) to uridine 5'-monophosphate (UMP).
  Evidence for the pathway: by sequence model
